Class: enzyme

Ligands:
1. RKI-1447 (inhibitor, inhibition; pIC50 7.5; human; PMID 23275831)

Target: DM1 protein kinase
Family: GEK subfamily
Genes: human DMPK; mouse Dmpk; rat Dmpk